Reaction: L-valyl-L-arginyl-4-hydroxy-5-phosphonopentanoate (MNXM148322) = rhizocticin B (MNXM732536) + H2O (WATER)
Mass and charge balanced.
Compounds:
- L-valyl-L-arginyl-4-hydroxy-5-phosphonopentanoate (MNXM148322; metacycM:CPD-16796), C16H33N6O8P, charge 0, SMILES CC(C)[C@H]([NH3+])C(=O)N[C@@H](CCCNC(N)=[NH2+])C(=O)NC(CC(O)CP(=O)([O-])O)C(=O)[O-]
- rhizocticin B (MNXM732536; metacycM:CPD-16792), C16H31N6O7P, charge 0, SMILES CC(C)[C@H]([NH3+])C(=O)N[C@@H](CCCNC(N)=[NH2+])C(=O)N[C@@H](/C=C\CP(=O)([O-])O)C(=O)[O-]
- H2O (WATER; mnx:WATER), H2O, charge 0, SMILES [H]O[H]

The same reaction in each source database:
- MetaCyc: L-valyl-L-arginyl-4-hydroxy-5-phosphonopentanoate => rhizocticin B + H2O
- ModelSEED: L-valyl-L-arginyl-4-hydroxy-5-phosphonopentanoate = H2O + L-Val-L-Arg-APPA

Names: L-valy-L-arginyl-4-hydroxy-5-phosphonopentanoate dehydratase
EC numbers: 4.2.1
Source identifiers: MetaCyc RXN-15554, ModelSEED rxn45799
MetaNetX MNXR119445
